Organism: Homo sapiens
Category: Drug Action

Compounds and other labels in the diagram
Carbon dioxide

Pathway: Carbon dioxide Drug Metabolism Action Pathway (PW146023)